blasticidin S biosynthesis

Organisms with evidence: Streptomyces griseochromogenes, Streptomyces arginensis
Source: MetaCyc
The source copy stores no step order; order and directions below are inferred from shared metabolites.

Steps:
1. CMP + H2O => cytosine + D-ribofuranose 5-phosphate (EC 3.2.2.10; RXN-14065)
   enzyme: cytidine 5'-phosphate hydrolase [Streptomyces griseochromogenes], encoded by blsM (Q841K1)
   enzyme: cytidine 5'-phosphate hydrolase [Streptomyces arginensis], encoded by argD (M1T9M9)
2. UDP-α-D-glucuronate + cytosine => cytosyl-β-D-glucuronate + UDP + H+ (EC 2.4.1.-; RXN-15927)
   enzyme: cytosylglucuronic acid synthase [Streptomyces arginensis], encoded by argE (M1SU70)
   enzyme: cytosyl-glucuronate synthase [Streptomyces griseochromogenes], encoded by blsD (Q841L0); activated by Mg2+, Ca2+; inhibited by UDP
3. cytosyl-β-D-glucuronate + an oxidized unknown electron carrier => cytosyl-4'-dehydro-β-D-glucuronate + a reduced unknown electron carrier (EC 1.1.-.-; RXN-15928)
   enzyme: cytosyl-β-D-glucuronate 4-oxidoreductase [Streptomyces griseochromogenes], encoded by blsS (Q841L8)
4. cytosyl-4'-dehydro-β-D-glucuronate + an aminated amino group donor => cytosyl-4'-amino-β-D-glucuronate + a deaminated amino group donor (EC 2.6.1.-; RXN-15929)
   enzyme: cytosyl-4'-dehydro-β-D-glucuronate transaminase [Streptomyces arginensis], encoded by argH (M1T1K2)
   enzyme: cytosyl-4'-dehydro-β-D-glucuronate transaminase [Streptomyces griseochromogenes], encoded by blsH (Q841K6)
5. cytosyl-4'-amino-β-D-glucuronate => cytosinine (RXN-15930)
   enzyme: cytosinine synthase [Streptomyces griseochromogenes], encoded by blsE (Q841K9)
   enzyme: cytosinine synthase [Streptomyces arginensis], encoded by argF (M1SMM3)
6. L-arginine => (3S)-β-arginine (EC 5.4.3.-; RXN-15939)
   enzyme: L-arginine 2,3 aminomutase [Streptomyces griseochromogenes], encoded by blsG (Q841K7)
7. (3S)-β-arginine + cytosinine + ATP => demethylblasticidin S + ADP + phosphate + H+ (EC 6.3.2.-; RXN-15938)
   enzyme: β-L-arginine--cytosinine ligase [Streptomyces griseochromogenes], encoded by blsI (Q841K5)
   follows step 5
8. S-adenosyl-L-methionine + L-leucyl-demethyl-blasticidin S => L-leucyl-blasticidin S + S-adenosyl-L-homocysteine + H+ (EC 2.1.1.-; RXN-15936)
   enzyme: L-leucyldemethyl-blasticidin S guanidino methyltransferase [Streptomyces griseochromogenes], encoded by blsL (Q841K2)
   follows step 10
9. L-leucyl-blasticidin S + H2O => L-leucine + blasticidin S (EC 3.4.13.-; RXN-15935)
   enzyme: L-leucyl-blasticidin S leucylpeptidase, gene not recorded
10. demethylblasticidin S + L-leucine + ATP => L-leucyl-demethyl-blasticidin S + ADP + phosphate + H+ (EC 6.3.2.-; RXN-15937)
   enzyme: demethylblasticidin S--L-leucine ligase [Streptomyces griseochromogenes], encoded by blsK (Q841K3)
   follows step 7

Genes (13): blsM, argD, argE, blsD, blsS, argH, blsH, blsE, argF, blsG, blsI, blsL, blsK

Identifier: PWY-7570
Pathway class: Antibiotic Biosynthesis
Expected taxonomic range: Bacteria
